MNXR205766: reaction in the MetaNetX namespace

Reaction: Phosphatidate-Ld-Pc-Pool (MNXM1563662) [side 1] = Phosphatidate-Ld-Pc-Pool (MNXM1563662) [side 2]
Mass and charge balanced. Transport between compartments.

The same reaction in each source database:
- VMH HMR_9666: Phosphatidate-Ld-Pc-Pool [Golgi] => Phosphatidate-Ld-Pc-Pool [cytosol]
- VMH HMR_9724: Phosphatidate-Ld-Pc-Pool [endoplasmic reticulum] => Phosphatidate-Ld-Pc-Pool [cytosol]
